RHEA:78171: demethylgadusol O-methyltransferase

Enzyme classification: EC 2.1.1.391, demethylgadusol O-methyltransferase
Equation: demethylgadusol + S-adenosyl-L-methionine = gadusol + S-adenosyl-L-homocysteine + H(+)
Left side:
- demethylgadusol [demethylgadusol(1−)]: CHEBI:228249; formula C7H9O6, charge -1; SMILES O=C1C[C@@](O)(CO)[C@@H](O)C([O-])=C1O
- S-adenosyl-L-methionine [S-adenosyl-L-methionine zwitterion]: CHEBI:59789; formula C15H23N6O5S, charge 1; SMILES C[S+](CC[C@H]([NH3+])C(=O)[O-])C[C@H]1O[C@@H](n2cnc3c(N)ncnc32)[C@H](O)[C@@H]1O
Right side:
- gadusol [gadusol(1−)]: CHEBI:228248; formula C8H11O6, charge -1; SMILES COC1=C([O-])[C@H](O)[C@](O)(CO)CC1=O
- S-adenosyl-L-homocysteine [S-adenosyl-L-homocysteine zwitterion]: CHEBI:57856; formula C14H20N6O5S, charge 0; SMILES Nc1ncnc2c1ncn2[C@@H]1O[C@H](CSCC[C@H]([NH3+])C(=O)[O-])[C@@H](O)[C@H]1O
- H(+) [hydron]: CHEBI:15378; formula H, charge 1; SMILES [H+]
Reaction SMILES (left to right): O=C1C[C@@](O)(CO)[C@@H](O)C([O-])=C1O.C[S+](CC[C@H]([NH3+])C(=O)[O-])C[C@H]1O[C@@H](N2C=NC3=C2N=CN=C3N)[C@H](O)[C@@H]1O>>COC1=C([O-])[C@H](O)[C@](O)(CO)CC1=O.NC1=NC=NC2=C1N=CN2[C@@H]1O[C@H](CSCC[C@H]([NH3+])C(=O)[O-])[C@@H](O)[C@H]1O.[H+]
Status: approved, chemically balanced.
Cross-references: MetaCyc RXN-17375; KEGG R13236

Literature: PMID:25965179
